GABARAP-PE (GABARAP form II)
Signalling relations curated in SPIKE. Organism: Homo sapiens.
GABARAP form II conjugated to PE

Complex with members: GABARAP, PE
Upstream: ATG4B inhibits (-) GABARAP-PE by proteolytic processing, acting on GABARAP. delipidation enables recycling of GABARAP [Hemelaar 2003, PMID 14530254] [Tanida 2004, PMID 15187094]
Interacts with: Autophagosome [PMID 15169837]